Curated chemical-gene interactions, Comparative Toxicogenomics Database (part 3 of 10)
Organism: Homo sapiens

- [nefazodone co-treated with the compound co-treated with Deoxycholic Acid co-treated with Chenodeoxycholic Acid co-treated with Glycodeoxycholic Acid co-treated with Glycocholic Acid] results in increased expression of CCR2 mRNA (PMID 32152650)
- [6-hydroxy-5-((p- sulfophenyl)azo)-2-naphthalenesulfonic acid disodium salt co-treated with the compound co-treated with Deoxycholic Acid co-treated with Chenodeoxycholic Acid co-treated with Glycodeoxycholic Acid co-treated with Glycocholic Acid] results in decreased expression of CDK1 mRNA (PMID 34589561)
- [6-hydroxy-5-((p- sulfophenyl)azo)-2-naphthalenesulfonic acid disodium salt co-treated with the compound co-treated with Deoxycholic Acid co-treated with Chenodeoxycholic Acid co-treated with Glycodeoxycholic Acid co-treated with Glycocholic Acid] results in decreased expression of CEP55 mRNA (PMID 34589561)
- [the compound co-treated with Deoxycholic Acid co-treated with Chenodeoxycholic Acid co-treated with Glycodeoxycholic Acid co-treated with Glycocholic Acid] results in decreased expression of CFHR3 mRNA (PMID 34589561)
- [6-hydroxy-5-((p- sulfophenyl)azo)-2-naphthalenesulfonic acid disodium salt co-treated with the compound co-treated with Deoxycholic Acid co-treated with Chenodeoxycholic Acid co-treated with Glycodeoxycholic Acid co-treated with Glycocholic Acid] results in decreased expression of CFHR4 mRNA (PMID 34589561)
- [the compound co-treated with Deoxycholic Acid co-treated with Chenodeoxycholic Acid co-treated with Glycodeoxycholic Acid co-treated with Glycocholic Acid] results in decreased expression of CFHR4 mRNA (PMID 34589561)
- [Tartrazine co-treated with the compound co-treated with Deoxycholic Acid co-treated with Chenodeoxycholic Acid co-treated with Glycodeoxycholic Acid co-treated with Glycocholic Acid] results in decreased expression of CFHR4 mRNA (PMID 34589561)
- [Triclosan co-treated with the compound co-treated with Deoxycholic Acid co-treated with Chenodeoxycholic Acid co-treated with Glycodeoxycholic Acid co-treated with Glycocholic Acid] results in decreased expression of CFHR4 mRNA (PMID 34589561)
- the compound results in decreased expression of and results in increased phosphorylation of CFLAR protein (PMID 25125499)
- [the compound co-treated with Deoxycholic Acid co-treated with Chenodeoxycholic Acid co-treated with Glycodeoxycholic Acid co-treated with Glycocholic Acid co-treated with 6-hydroxy-5-((p- sulfophenyl)azo)-2-naphthalenesulfonic acid disodium salt] results in decreased expression of CHI3L1 mRNA (PMID 33819548)
- [the compound co-treated with Deoxycholic Acid co-treated with Chenodeoxycholic Acid co-treated with Glycodeoxycholic Acid co-treated with Glycocholic Acid co-treated with Acetaminophen] results in increased expression of CHI3L1 mRNA (PMID 33819548)
- [the compound co-treated with Deoxycholic Acid co-treated with Chenodeoxycholic Acid co-treated with Glycodeoxycholic Acid co-treated with Glycocholic Acid co-treated with Atazanavir Sulfate] results in decreased expression of CHI3L1 mRNA (PMID 33819548)
- [the compound co-treated with Deoxycholic Acid co-treated with Chenodeoxycholic Acid co-treated with Glycodeoxycholic Acid co-treated with Glycocholic Acid co-treated with Cyclosporine] results in decreased expression of CHI3L1 mRNA (PMID 33819548)
- [the compound co-treated with Deoxycholic Acid co-treated with Chenodeoxycholic Acid co-treated with Glycodeoxycholic Acid co-treated with Glycocholic Acid co-treated with nefazodone] results in decreased expression of CHI3L1 mRNA (PMID 33819548)
- [Triclosan co-treated with the compound co-treated with Deoxycholic Acid co-treated with Chenodeoxycholic Acid co-treated with Glycodeoxycholic Acid co-treated with Glycocholic Acid] results in increased expression of CMPK2 mRNA (PMID 34589561)
- [6-hydroxy-5-((p- sulfophenyl)azo)-2-naphthalenesulfonic acid disodium salt co-treated with the compound co-treated with Deoxycholic Acid co-treated with Chenodeoxycholic Acid co-treated with Glycodeoxycholic Acid co-treated with Glycocholic Acid] results in decreased expression of COL3A1 mRNA (PMID 34589561)
- [6-hydroxy-5-((p- sulfophenyl)azo)-2-naphthalenesulfonic acid disodium salt co-treated with the compound co-treated with Deoxycholic Acid co-treated with Chenodeoxycholic Acid co-treated with Glycodeoxycholic Acid co-treated with Glycocholic Acid] results in decreased expression of CPS1 mRNA (PMID 34589561)
- [the compound co-treated with Deoxycholic Acid co-treated with Chenodeoxycholic Acid co-treated with Glycodeoxycholic Acid co-treated with Glycocholic Acid] results in decreased expression of CPS1 mRNA (PMID 34589561)
- [Tartrazine co-treated with the compound co-treated with Deoxycholic Acid co-treated with Chenodeoxycholic Acid co-treated with Glycodeoxycholic Acid co-treated with Glycocholic Acid] results in decreased expression of CPS1 mRNA (PMID 34589561)
- [Triclosan co-treated with the compound co-treated with Deoxycholic Acid co-treated with Chenodeoxycholic Acid co-treated with Glycodeoxycholic Acid co-treated with Glycocholic Acid] results in decreased expression of CPS1 mRNA (PMID 34589561)
- [6-hydroxy-5-((p- sulfophenyl)azo)-2-naphthalenesulfonic acid disodium salt co-treated with the compound co-treated with Deoxycholic Acid co-treated with Chenodeoxycholic Acid co-treated with Glycodeoxycholic Acid co-treated with Glycocholic Acid] results in decreased expression of CRP mRNA (PMID 34589561)
- [the compound co-treated with Deoxycholic Acid co-treated with Chenodeoxycholic Acid co-treated with Glycodeoxycholic Acid co-treated with Glycocholic Acid] results in decreased expression of CRP mRNA (PMID 34589561)
- [Atazanavir Sulfate co-treated with the compound co-treated with Deoxycholic Acid co-treated with Chenodeoxycholic Acid co-treated with Glycodeoxycholic Acid co-treated with Glycocholic Acid] results in increased expression of CSF1 mRNA (PMID 32152650)
- [Cyclosporine co-treated with the compound co-treated with Deoxycholic Acid co-treated with Chenodeoxycholic Acid co-treated with Glycodeoxycholic Acid co-treated with Glycocholic Acid] results in increased expression of CSF1 mRNA (PMID 32152650)
- [the compound co-treated with Deoxycholic Acid co-treated with Chenodeoxycholic Acid co-treated with Glycodeoxycholic Acid co-treated with Glycocholic Acid co-treated with Acetaminophen] results in increased expression of CSF1 mRNA (PMID 33819548)
- [the compound co-treated with Deoxycholic Acid co-treated with Chenodeoxycholic Acid co-treated with Glycodeoxycholic Acid co-treated with Glycocholic Acid co-treated with Tartrazine] results in increased expression of CSF1 mRNA (PMID 33819548)
- [nefazodone co-treated with the compound co-treated with Deoxycholic Acid co-treated with Chenodeoxycholic Acid co-treated with Glycodeoxycholic Acid co-treated with Glycocholic Acid] results in increased expression of CSF1 mRNA (PMID 32152650)
- [the compound co-treated with Deoxycholic Acid co-treated with Chenodeoxycholic Acid co-treated with Glycodeoxycholic Acid co-treated with Glycocholic Acid co-treated with Acetaminophen] results in decreased expression of CTNNB1 mRNA (PMID 33819548)
- [the compound co-treated with Deoxycholic Acid co-treated with Chenodeoxycholic Acid co-treated with Glycodeoxycholic Acid co-treated with Glycocholic Acid co-treated with Atazanavir Sulfate] results in decreased expression of CTNNB1 mRNA (PMID 33819548)
- [the compound co-treated with Deoxycholic Acid co-treated with Chenodeoxycholic Acid co-treated with Glycodeoxycholic Acid co-treated with Glycocholic Acid co-treated with 6-hydroxy-5-((p- sulfophenyl)azo)-2-naphthalenesulfonic acid disodium salt] results in increased expression of CTTN mRNA (PMID 33819548)
- [the compound co-treated with Deoxycholic Acid co-treated with Chenodeoxycholic Acid co-treated with Glycodeoxycholic Acid co-treated with Glycocholic Acid co-treated with Acetaminophen] results in decreased expression of CTTN mRNA (PMID 33819548)
- [the compound co-treated with Deoxycholic Acid co-treated with Chenodeoxycholic Acid co-treated with Glycodeoxycholic Acid co-treated with Glycocholic Acid co-treated with Atazanavir Sulfate] results in increased expression of CTTN mRNA (PMID 33819548)
- [the compound co-treated with Deoxycholic Acid co-treated with Chenodeoxycholic Acid co-treated with Glycodeoxycholic Acid co-treated with Glycocholic Acid co-treated with Cyclosporine] results in increased expression of CTTN mRNA (PMID 33819548)
- [the compound co-treated with Deoxycholic Acid co-treated with Chenodeoxycholic Acid co-treated with Glycodeoxycholic Acid co-treated with Glycocholic Acid co-treated with nefazodone] results in increased expression of CTTN mRNA (PMID 33819548)
- [the compound co-treated with Deoxycholic Acid co-treated with Chenodeoxycholic Acid co-treated with Glycodeoxycholic Acid co-treated with Glycocholic Acid] results in increased expression of CXCL11 mRNA (PMID 34589561)
- [Triclosan co-treated with the compound co-treated with Deoxycholic Acid co-treated with Chenodeoxycholic Acid co-treated with Glycodeoxycholic Acid co-treated with Glycocholic Acid] results in increased expression of CXCL11 mRNA (PMID 34589561)
- [6-hydroxy-5-((p- sulfophenyl)azo)-2-naphthalenesulfonic acid disodium salt co-treated with the compound co-treated with Deoxycholic Acid co-treated with Chenodeoxycholic Acid co-treated with Glycodeoxycholic Acid co-treated with Glycocholic Acid] results in decreased expression of CXCL13 mRNA (PMID 34589561)
- [Acetaminophen co-treated with the compound co-treated with Deoxycholic Acid co-treated with Chenodeoxycholic Acid co-treated with Glycodeoxycholic Acid co-treated with Glycocholic Acid] results in decreased expression of CXCL13 mRNA (PMID 34589561)
- [the compound co-treated with Deoxycholic Acid co-treated with Chenodeoxycholic Acid co-treated with Glycodeoxycholic Acid co-treated with Glycocholic Acid co-treated with 6-hydroxy-5-((p- sulfophenyl)azo)-2-naphthalenesulfonic acid disodium salt] results in decreased expression of CXCL8 mRNA (PMID 33819548)
- [the compound co-treated with Deoxycholic Acid co-treated with Chenodeoxycholic Acid co-treated with Glycodeoxycholic Acid co-treated with Glycocholic Acid co-treated with Atazanavir Sulfate] results in increased expression of CXCL8 mRNA (PMID 33819548)
- [the compound co-treated with Deoxycholic Acid co-treated with Chenodeoxycholic Acid co-treated with Glycodeoxycholic Acid co-treated with Glycocholic Acid co-treated with Tartrazine] results in increased expression of CXCL8 mRNA (PMID 33819548)
- [Tartrazine co-treated with the compound co-treated with Deoxycholic Acid co-treated with Chenodeoxycholic Acid co-treated with Glycodeoxycholic Acid co-treated with Glycocholic Acid] results in increased expression of CXCL8 mRNA (PMID 34589561)
- [Atazanavir Sulfate co-treated with the compound co-treated with Deoxycholic Acid co-treated with Chenodeoxycholic Acid co-treated with Glycodeoxycholic Acid co-treated with Glycocholic Acid] results in increased expression of CYLD mRNA (PMID 32152650)
- [Cyclosporine co-treated with the compound co-treated with Deoxycholic Acid co-treated with Chenodeoxycholic Acid co-treated with Glycodeoxycholic Acid co-treated with Glycocholic Acid] results in increased expression of CYLD mRNA (PMID 32152650)
- [the compound co-treated with Deoxycholic Acid co-treated with Chenodeoxycholic Acid co-treated with Glycodeoxycholic Acid co-treated with Glycocholic Acid] results in increased expression of CYLD mRNA (PMID 32152650)
- [nefazodone co-treated with the compound co-treated with Deoxycholic Acid co-treated with Chenodeoxycholic Acid co-treated with Glycodeoxycholic Acid co-treated with Glycocholic Acid] results in increased expression of CYLD mRNA (PMID 32152650)
- [6-hydroxy-5-((p- sulfophenyl)azo)-2-naphthalenesulfonic acid disodium salt co-treated with the compound co-treated with Deoxycholic Acid co-treated with Chenodeoxycholic Acid co-treated with Glycodeoxycholic Acid co-treated with Glycocholic Acid] results in increased expression of CYP1A1 mRNA (PMID 34589561)
- [the compound co-treated with Deoxycholic Acid co-treated with Chenodeoxycholic Acid co-treated with Glycodeoxycholic Acid co-treated with Glycocholic Acid co-treated with 6-hydroxy-5-((p- sulfophenyl)azo)-2-naphthalenesulfonic acid disodium salt] results in increased expression of CYP1A1 mRNA (PMID 33819548)
- [the compound co-treated with Deoxycholic Acid co-treated with Chenodeoxycholic Acid co-treated with Glycodeoxycholic Acid co-treated with Glycocholic Acid co-treated with Acetaminophen] results in increased expression of CYP1A1 mRNA (PMID 33819548)
- [the compound co-treated with Deoxycholic Acid co-treated with Chenodeoxycholic Acid co-treated with Glycodeoxycholic Acid co-treated with Glycocholic Acid] results in decreased expression of CYP1A1 mRNA (PMID 33819548)
- [6-hydroxy-5-((p- sulfophenyl)azo)-2-naphthalenesulfonic acid disodium salt co-treated with the compound co-treated with Deoxycholic Acid co-treated with Chenodeoxycholic Acid co-treated with Glycodeoxycholic Acid co-treated with Glycocholic Acid] results in increased expression of CYP1A2 mRNA (PMID 34589561)
- [the compound co-treated with Deoxycholic Acid co-treated with Chenodeoxycholic Acid co-treated with Glycodeoxycholic Acid co-treated with Glycocholic Acid co-treated with 6-hydroxy-5-((p- sulfophenyl)azo)-2-naphthalenesulfonic acid disodium salt] results in increased expression of CYP1A2 mRNA (PMID 33819548)
- [the compound co-treated with Deoxycholic Acid co-treated with Chenodeoxycholic Acid co-treated with Glycodeoxycholic Acid co-treated with Glycocholic Acid co-treated with Atazanavir Sulfate] results in decreased expression of CYP1A2 mRNA (PMID 33819548)
- [the compound co-treated with Deoxycholic Acid co-treated with Chenodeoxycholic Acid co-treated with Glycodeoxycholic Acid co-treated with Glycocholic Acid co-treated with Cyclosporine] results in decreased expression of CYP1A2 mRNA (PMID 33819548)
- [the compound co-treated with Deoxycholic Acid co-treated with Chenodeoxycholic Acid co-treated with Glycodeoxycholic Acid co-treated with Glycocholic Acid co-treated with nefazodone] results in decreased expression of CYP1A2 mRNA (PMID 33819548)
- [the compound co-treated with Deoxycholic Acid co-treated with Chenodeoxycholic Acid co-treated with Glycodeoxycholic Acid co-treated with Glycocholic Acid co-treated with 6-hydroxy-5-((p- sulfophenyl)azo)-2-naphthalenesulfonic acid disodium salt] results in decreased expression of CYP27A1 mRNA (PMID 33819548)
- [the compound co-treated with Deoxycholic Acid co-treated with Chenodeoxycholic Acid co-treated with Glycodeoxycholic Acid co-treated with Glycocholic Acid co-treated with Acetaminophen] results in decreased expression of CYP27A1 mRNA (PMID 33819548)
- [the compound co-treated with Deoxycholic Acid co-treated with Chenodeoxycholic Acid co-treated with Glycodeoxycholic Acid co-treated with Glycocholic Acid co-treated with Atazanavir Sulfate] results in decreased expression of CYP27A1 mRNA (PMID 33819548)
- [the compound co-treated with Deoxycholic Acid co-treated with Chenodeoxycholic Acid co-treated with Glycodeoxycholic Acid co-treated with Glycocholic Acid co-treated with Cyclosporine] results in decreased expression of CYP27A1 mRNA (PMID 33819548)
- [the compound co-treated with Deoxycholic Acid co-treated with Chenodeoxycholic Acid co-treated with Glycodeoxycholic Acid co-treated with Glycocholic Acid co-treated with nefazodone] results in decreased expression of CYP27A1 mRNA (PMID 33819548)
- [the compound co-treated with Deoxycholic Acid co-treated with Chenodeoxycholic Acid co-treated with Glycodeoxycholic Acid co-treated with Glycocholic Acid co-treated with 6-hydroxy-5-((p- sulfophenyl)azo)-2-naphthalenesulfonic acid disodium salt] results in decreased expression of CYP2A6 mRNA (PMID 33819548)
- [the compound co-treated with Deoxycholic Acid co-treated with Chenodeoxycholic Acid co-treated with Glycodeoxycholic Acid co-treated with Glycocholic Acid co-treated with Acetaminophen] results in decreased expression of CYP2A6 mRNA (PMID 33819548)
- [the compound co-treated with Deoxycholic Acid co-treated with Chenodeoxycholic Acid co-treated with Glycodeoxycholic Acid co-treated with Glycocholic Acid co-treated with Atazanavir Sulfate] results in decreased expression of CYP2A6 mRNA (PMID 33819548)
- [the compound co-treated with Deoxycholic Acid co-treated with Chenodeoxycholic Acid co-treated with Glycodeoxycholic Acid co-treated with Glycocholic Acid co-treated with Cyclosporine] results in decreased expression of CYP2A6 mRNA (PMID 33819548)
- [the compound co-treated with Deoxycholic Acid co-treated with Chenodeoxycholic Acid co-treated with Glycodeoxycholic Acid co-treated with Glycocholic Acid co-treated with nefazodone] results in decreased expression of CYP2A6 mRNA (PMID 33819548)
- [the compound co-treated with Deoxycholic Acid co-treated with Chenodeoxycholic Acid co-treated with Glycodeoxycholic Acid co-treated with Glycocholic Acid co-treated with Tartrazine] results in decreased expression of CYP2A6 mRNA (PMID 33819548)
- [the compound co-treated with Deoxycholic Acid co-treated with Chenodeoxycholic Acid co-treated with Glycodeoxycholic Acid co-treated with Glycocholic Acid] results in decreased expression of CYP2A6 mRNA (PMID 33819548)
- [Atazanavir Sulfate co-treated with the compound co-treated with Deoxycholic Acid co-treated with Chenodeoxycholic Acid co-treated with Glycodeoxycholic Acid co-treated with Glycocholic Acid] results in decreased expression of CYP2B6 mRNA (PMID 32152650)
- [Cyclosporine co-treated with the compound co-treated with Deoxycholic Acid co-treated with Chenodeoxycholic Acid co-treated with Glycodeoxycholic Acid co-treated with Glycocholic Acid] results in decreased expression of CYP2B6 mRNA (PMID 32152650)
- [the compound co-treated with Chenodeoxycholic Acid co-treated with Deoxycholic Acid co-treated with Glycodeoxycholic Acid co-treated with Glycocholic Acid] results in decreased expression of CYP2B6 mRNA (PMID 32152650)
- [the compound co-treated with Deoxycholic Acid co-treated with Chenodeoxycholic Acid co-treated with Glycodeoxycholic Acid co-treated with Glycocholic Acid co-treated with Acetaminophen] results in decreased expression of CYP2B6 mRNA (PMID 33819548)
- [the compound co-treated with Deoxycholic Acid co-treated with Chenodeoxycholic Acid co-treated with Glycodeoxycholic Acid co-treated with Glycocholic Acid co-treated with Tartrazine] results in decreased expression of CYP2B6 mRNA (PMID 33819548)
- [the compound co-treated with Deoxycholic Acid co-treated with Chenodeoxycholic Acid co-treated with Glycodeoxycholic Acid co-treated with Glycocholic Acid co-treated with Triclosan] results in decreased expression of CYP2B6 mRNA (PMID 33819548)
- [the compound co-treated with Deoxycholic Acid co-treated with Chenodeoxycholic Acid co-treated with Glycodeoxycholic Acid co-treated with Glycocholic Acid] results in decreased expression of CYP2B6 mRNA (PMID 33819548)
- [nefazodone co-treated with the compound co-treated with Deoxycholic Acid co-treated with Chenodeoxycholic Acid co-treated with Glycodeoxycholic Acid co-treated with Glycocholic Acid] results in decreased expression of CYP2B6 mRNA (PMID 32152650)
- [the compound co-treated with Deoxycholic Acid co-treated with Chenodeoxycholic Acid co-treated with Glycodeoxycholic Acid co-treated with Glycocholic Acid co-treated with Acetaminophen] results in decreased expression of CYP2C18 mRNA (PMID 33819548)
- [the compound co-treated with Deoxycholic Acid co-treated with Chenodeoxycholic Acid co-treated with Glycodeoxycholic Acid co-treated with Glycocholic Acid co-treated with Atazanavir Sulfate] results in decreased expression of CYP2C18 mRNA (PMID 33819548)
- [the compound co-treated with Deoxycholic Acid co-treated with Chenodeoxycholic Acid co-treated with Glycodeoxycholic Acid co-treated with Glycocholic Acid co-treated with Cyclosporine] results in decreased expression of CYP2C18 mRNA (PMID 33819548)
- [the compound co-treated with Deoxycholic Acid co-treated with Chenodeoxycholic Acid co-treated with Glycodeoxycholic Acid co-treated with Glycocholic Acid co-treated with nefazodone] results in decreased expression of CYP2C18 mRNA (PMID 33819548)
- [the compound co-treated with Deoxycholic Acid co-treated with Chenodeoxycholic Acid co-treated with Glycodeoxycholic Acid co-treated with Glycocholic Acid co-treated with Tartrazine] results in decreased expression of CYP2C18 mRNA (PMID 33819548)
- [the compound co-treated with Deoxycholic Acid co-treated with Chenodeoxycholic Acid co-treated with Glycodeoxycholic Acid co-treated with Glycocholic Acid co-treated with 6-hydroxy-5-((p- sulfophenyl)azo)-2-naphthalenesulfonic acid disodium salt] results in decreased expression of CYP2C19 mRNA (PMID 33819548)
- [the compound co-treated with Deoxycholic Acid co-treated with Chenodeoxycholic Acid co-treated with Glycodeoxycholic Acid co-treated with Glycocholic Acid co-treated with Acetaminophen] results in decreased expression of CYP2C19 mRNA (PMID 33819548)
- [the compound co-treated with Deoxycholic Acid co-treated with Chenodeoxycholic Acid co-treated with Glycodeoxycholic Acid co-treated with Glycocholic Acid co-treated with Atazanavir Sulfate] results in decreased expression of CYP2C19 mRNA (PMID 33819548)
- [the compound co-treated with Deoxycholic Acid co-treated with Chenodeoxycholic Acid co-treated with Glycodeoxycholic Acid co-treated with Glycocholic Acid co-treated with Cyclosporine] results in decreased expression of CYP2C19 mRNA (PMID 33819548)
- [the compound co-treated with Deoxycholic Acid co-treated with Chenodeoxycholic Acid co-treated with Glycodeoxycholic Acid co-treated with Glycocholic Acid co-treated with nefazodone] results in decreased expression of CYP2C19 mRNA (PMID 33819548)
- [the compound co-treated with Deoxycholic Acid co-treated with Chenodeoxycholic Acid co-treated with Glycodeoxycholic Acid co-treated with Glycocholic Acid] results in decreased expression of CYP2C19 mRNA (PMID 33819548)
- [Acetaminophen co-treated with the compound co-treated with Deoxycholic Acid co-treated with Chenodeoxycholic Acid co-treated with Glycodeoxycholic Acid co-treated with Glycocholic Acid] results in decreased expression of CYP2C8 mRNA (PMID 34589561)
- [the compound co-treated with Deoxycholic Acid co-treated with Chenodeoxycholic Acid co-treated with Glycodeoxycholic Acid co-treated with Glycocholic Acid co-treated with 6-hydroxy-5-((p- sulfophenyl)azo)-2-naphthalenesulfonic acid disodium salt] results in decreased expression of CYP2C8 mRNA (PMID 33819548)
- [the compound co-treated with Deoxycholic Acid co-treated with Chenodeoxycholic Acid co-treated with Glycodeoxycholic Acid co-treated with Glycocholic Acid co-treated with Acetaminophen] results in decreased expression of CYP2C8 mRNA (PMID 33819548)
- [Tartrazine co-treated with the compound co-treated with Deoxycholic Acid co-treated with Chenodeoxycholic Acid co-treated with Glycodeoxycholic Acid co-treated with Glycocholic Acid] results in decreased expression of CYP2C8 mRNA (PMID 34589561)
- [the compound co-treated with Deoxycholic Acid co-treated with Chenodeoxycholic Acid co-treated with Glycodeoxycholic Acid co-treated with Glycocholic Acid co-treated with 6-hydroxy-5-((p- sulfophenyl)azo)-2-naphthalenesulfonic acid disodium salt] results in decreased expression of CYP2C9 mRNA (PMID 33819548)
- [the compound co-treated with Deoxycholic Acid co-treated with Chenodeoxycholic Acid co-treated with Glycodeoxycholic Acid co-treated with Glycocholic Acid co-treated with Acetaminophen] results in decreased expression of CYP2C9 mRNA (PMID 33819548)
- [the compound co-treated with Deoxycholic Acid co-treated with Chenodeoxycholic Acid co-treated with Glycodeoxycholic Acid co-treated with Glycocholic Acid co-treated with Atazanavir Sulfate] results in decreased expression of CYP2C9 mRNA (PMID 33819548)
- [the compound co-treated with Deoxycholic Acid co-treated with Chenodeoxycholic Acid co-treated with Glycodeoxycholic Acid co-treated with Glycocholic Acid co-treated with Cyclosporine] results in decreased expression of CYP2C9 mRNA (PMID 33819548)
- [the compound co-treated with Deoxycholic Acid co-treated with Chenodeoxycholic Acid co-treated with Glycodeoxycholic Acid co-treated with Glycocholic Acid co-treated with nefazodone] results in decreased expression of CYP2C9 mRNA (PMID 33819548)
- [the compound co-treated with Deoxycholic Acid co-treated with Chenodeoxycholic Acid co-treated with Glycodeoxycholic Acid co-treated with Glycocholic Acid co-treated with Tartrazine] results in decreased expression of CYP2C9 mRNA (PMID 33819548)
- [Tartrazine co-treated with the compound co-treated with Deoxycholic Acid co-treated with Chenodeoxycholic Acid co-treated with Glycodeoxycholic Acid co-treated with Glycocholic Acid] results in decreased expression of CYP2C9 mRNA (PMID 34589561)
- [6-hydroxy-5-((p- sulfophenyl)azo)-2-naphthalenesulfonic acid disodium salt co-treated with the compound co-treated with Deoxycholic Acid co-treated with Chenodeoxycholic Acid co-treated with Glycodeoxycholic Acid co-treated with Glycocholic Acid] results in decreased expression of CYP2E1 mRNA (PMID 34589561)
- [Acetaminophen co-treated with the compound co-treated with Deoxycholic Acid co-treated with Chenodeoxycholic Acid co-treated with Glycodeoxycholic Acid co-treated with Glycocholic Acid] results in decreased expression of CYP2E1 mRNA (PMID 34589561)
- [the compound co-treated with Deoxycholic Acid co-treated with Chenodeoxycholic Acid co-treated with Glycodeoxycholic Acid co-treated with Glycocholic Acid] results in decreased expression of CYP2E1 mRNA (PMID 34589561)
- [Tartrazine co-treated with the compound co-treated with Deoxycholic Acid co-treated with Chenodeoxycholic Acid co-treated with Glycodeoxycholic Acid co-treated with Glycocholic Acid] results in decreased expression of CYP2E1 mRNA (PMID 34589561)
- [Triclosan co-treated with the compound co-treated with Deoxycholic Acid co-treated with Chenodeoxycholic Acid co-treated with Glycodeoxycholic Acid co-treated with Glycocholic Acid] results in decreased expression of CYP2E1 mRNA (PMID 34589561)
- [Atazanavir Sulfate co-treated with the compound co-treated with Deoxycholic Acid co-treated with Chenodeoxycholic Acid co-treated with Glycodeoxycholic Acid co-treated with Glycocholic Acid] results in decreased expression of CYP3A4 mRNA (PMID 32152650)
- [Cyclosporine co-treated with the compound co-treated with Deoxycholic Acid co-treated with Chenodeoxycholic Acid co-treated with Glycodeoxycholic Acid co-treated with Glycocholic Acid] results in decreased expression of CYP3A4 mRNA (PMID 32152650)
- CYP3A4 protein results in increased hydroxylation of the compound (PMID 36473578)
- [the compound co-treated with Deoxycholic Acid co-treated with Chenodeoxycholic Acid co-treated with Glycodeoxycholic Acid co-treated with Glycocholic Acid co-treated with Acetaminophen] results in decreased expression of CYP3A4 mRNA (PMID 33819548)
- [the compound co-treated with Deoxycholic Acid co-treated with Chenodeoxycholic Acid co-treated with Glycodeoxycholic Acid co-treated with Glycocholic Acid co-treated with Tartrazine] results in decreased expression of CYP3A4 mRNA (PMID 33819548)
- [nefazodone co-treated with the compound co-treated with Deoxycholic Acid co-treated with Chenodeoxycholic Acid co-treated with Glycodeoxycholic Acid co-treated with Glycocholic Acid] results in decreased expression of CYP3A4 mRNA (PMID 32152650)
- [the compound co-treated with Deoxycholic Acid co-treated with Chenodeoxycholic Acid co-treated with Glycodeoxycholic Acid co-treated with Glycocholic Acid co-treated with Acetaminophen] results in decreased expression of CYP3A5 mRNA (PMID 33819548)
- [the compound co-treated with Deoxycholic Acid co-treated with Chenodeoxycholic Acid co-treated with Glycodeoxycholic Acid co-treated with Glycocholic Acid co-treated with Atazanavir Sulfate] results in decreased expression of CYP3A5 mRNA (PMID 33819548)
- [the compound co-treated with Deoxycholic Acid co-treated with Chenodeoxycholic Acid co-treated with Glycodeoxycholic Acid co-treated with Glycocholic Acid co-treated with Cyclosporine] results in decreased expression of CYP3A5 mRNA (PMID 33819548)
- [the compound co-treated with Deoxycholic Acid co-treated with Chenodeoxycholic Acid co-treated with Glycodeoxycholic Acid co-treated with Glycocholic Acid co-treated with Tartrazine] results in decreased expression of CYP3A5 mRNA (PMID 33819548)
- [the compound co-treated with Deoxycholic Acid co-treated with Chenodeoxycholic Acid co-treated with Glycodeoxycholic Acid co-treated with Glycocholic Acid] results in decreased expression of CYP3A5 mRNA (PMID 33819548)
- [Tartrazine co-treated with the compound co-treated with Deoxycholic Acid co-treated with Chenodeoxycholic Acid co-treated with Glycodeoxycholic Acid co-treated with Glycocholic Acid] results in decreased expression of CYP4A11 mRNA (PMID 34589561)

Compound: Glycochenodeoxycholic Acid (MeSH D005999)
